ACTR10
Organism: Homo sapiens
Identifier: Q9NZ32
Protein name: Actin-related protein 10

Regulation collected from pathway and interaction resources:
1. E2F4 (Transcription factor E2F4) regulates transcription of ACTR10 [HTRIdb; PMID 17531812]
2. Binding partners, no direction known: ACTR1A [BioGRID, HINT; PMID 12857853, 33961781]

Intercellular roles and location: ecm, intracellular
NetPath pathways: T Cell Receptor (TCR)